SynGO synapse annotation of Vac14
GO-CAM causal activity model. Organism: Mus musculus.
Rationale: Fig 2B: VAC14 puncta partially colocalized with both EEA1 (23±12%) and LAMP1 (29±9%) in neurites. Fig 2C: VAC14 also colocalises with presynaptic terminal markers synapsin, synaptotagmin and VAMP/synaptobrevin. Fig S7D-E: The specificity of VAC14 is demonstrated by the lack of staining in VAC14 -/- KO neurons. Figure S1A: Specificity of anti-VAC14 antibody was verified by the absence of a band in VAC14 KO brain lysates.. Experimental description: No information on which species the hippocampal neurons are derived from. 30/09/2020 Dnyanada: Authors were contacted for species information at ude.hcimu@namsiewl

Annotated activities:
1. activity of Vac14 [cell-based assay, confocal microscopy, immunodetection assay, knockout: PMID 22842785]
   occurs in: presynaptic endosome (part of hippocampal formation) [PMID 22842785]

Gene products: Vac14